Type: protein
Organism: Homo sapiens

Curated causal relations that act on it:
- PRKCA (Protein kinase C alpha type) down-regulates [this protein] by phosphorylation at Ser25 (KDEPQRRsARLSAKP), Ser29 (QRRSARLsAKPAPPK).
  Evidence (PMID 10739259; Homo sapiens): Protein kinases that phosphorylate hmg-14 17 at the major sites have been implicated from previous in vitro studies. Protein kinase c and a similar calcium phospholipid-dependent kinase have been reported to phosphorylate both proteins in vitro, where the phosphorylation of hmg-17 occurs predominantly at ser24 and to a lesser degree at ser28. Phosphorylation of hmg-14 at ser6 by camp- or cgmp-dependent kinases has also been reported. Thus, other kinases may contribute to phosphorylation at ser6 in response to oa. Ser88 and ser98 on hmg-14 are also phosphorylated by casein kinase ii in vitro. we conclude that the correlation we observe reflects a causal relationship, in which phosphorylation somehow facilitates the redistribution of hmg-14 and -17 toward non-nuclear pools.
- RPS6KA3 (Ribosomal protein S6 kinase alpha-3) down-regulates the activity of [this protein] by phosphorylation at Ser25 (KDEPQRRsARLSAKP), Ser29 (QRRSARLsAKPAPPK).
  Evidence (PMID 11438671; Homo sapiens, HeLa cell): We report here that the NBD of the HMGN1 and -N2 protein family is highly and specifically phosphorylated during mitosis and that this phosphorylation has a major functional consequence: it abolishes the interaction of the proteins with its chromatin targets.

Regulated entity: HMGN2
Identifier: P05204
Protein name: Non-histone chromosomal protein HMG-17